Putative reductase 1 (YPR1, YDR368W, UniProt Q12458)

Organism: Saccharomyces cerevisiae S288C
EC: 1.1.1.2
Location: Cytoplasm
General function: Involved in oxidoreductase activity

Reactions:
D-glyceraldehyde + NADPH + hydron => NADP + Glycerol
2-Methylbutanal + NADPH + hydron => NADP + 2-methylbutan-1-ol

Metabolites:
Glycerol; NADPH; NADP; 2-Methylbutanal; 2-methylbutan-1-ol; D-glyceraldehyde; hydron

Gene Ontology:
Function: catalytic activity; oxidoreductase activity
Process: metabolic process; oxidation reduction

References:
PMID 9169867, PMID 14562106, PMID 18407956